4-amino-TEMPO
Bos taurus, Comparative Toxicogenomics Database, MeSH C015527

Interactions in context:
- 4-amino-TEMPO inhibits the reaction [MPO protein results in increased chemical synthesis of Hypochlorous Acid] (PMID 34085520)
- 4-amino-TEMPO inhibits the reaction [MPO protein results in increased degradation of Hydrogen Peroxide] (PMID 34085520)

Effects on cell and tissue processes:
- [Heparin results in decreased import across plasma membrane] which results in decreased uptake of 4-amino-TEMPO, in Aorta, Endothelial Cells, Cells, Cultured (PMID 34085520)
- 4-amino-TEMPO inhibits the reaction [[MPO protein results in increased chemical synthesis of Hypochlorous Acid] which results in increased protein oxidation], in Aorta, Endothelial Cells, Cells, Cultured (PMID 34085520)
